EC 2.2.1.6: acetolactate synthase (BRENDA) (part 17 of 20)
Reaction: 2 pyruvate = 2-acetolactate + CO2

Subunits (continued):
- dimer (2 * 64000, SDS-PAGE); Serratia marcescens, Hordeum vulgare [Joo 1998, Chong 1997]
- dimer (2 * 65000 and/or 66000, SDS-PAGE); Brassica napus [Bekkaoui 1993]
- dimer (2 * 65497, catalytic subunit, sequence calculation, 2 * 66398, catalytic subunit, SDS-PAGE); Thermotoga maritima [Eram 2015]
- dimer (2 * 75000, SDS-PAGE); Saccharomyces cerevisiae [Poulsen 1989]
- dimer (the mobile loop comprising residues 567-582 on the C-terminus is involved in the binding/stabilization of the active dimer and thiamin diphosphate binding, overview); Nicotiana tabacum [Karim 2006]
- heterotetramer (2 * 65497 + 2 * 20508, calculated from amino acid sequence); Thermotoga maritima [Eram 2015]
- heterotetramer (2 * 66400 + 2 * 22200, SDS-PAGE); Thermotoga maritima [Eram 2015]
- homodimer; Saccharomyces cerevisiae [Garcia 2017a]
- homodimer (the enzyme is a homodimer in solution, the crystal structure shows a homotetramer with one noncovalently bound FAD and one thiamine diphosphate per monomer); Azoarcus sp. [Loschonsky 2014b]
- homodimer (x-ray crystallography); Saccharomyces cerevisiae [Lonhienne 2017b]
- homotetramer; Azoarcus sp., Thermus thermophilus, Arabidopsis thaliana [Loschonsky 2014a, Cheng 2016, Garcia 2017a]
- homotetramer (in the crystallized form); Azoarcus sp. [Loschonsky 2014b]
- homotetramer (the enzyme is a homotetramer formed by dimers of dimers, each monomer is composed of three domains. The alpha-domain (up to N181) is connected by a random coil to the central beta-domain (P195 to A346). The C-terminal gamma-domain (from H376) is connected to the central beta-domain by an alpha-helix and a random coil linker, structure-function analysis of the enzyme, overview. The 12 C-terminal resolved residues of AlsS (D556-K567) fold into a short alpha-helix); Bacillus subtilis [Sommer 2015]
- monomer (1 * 50000, SDS-PAGE, enzyme exists simultaneously as monomer, dimer and trimer); Leuconostoc lactis [Carroll 1999]
- More enzymes in the AHAS family generally consist of regulatory and catalytic subunits, subunit composition, dimeric structure analysis of the regulatory subunit of isozyme AHAS III, overview; Escherichia coli [Kaplun 2006]
- multimer (x * 63300, large subunit IlvB, plus x * 18700, small subunit IlvN, SDS-PAGE and calculated.); Geobacillus stearothermophilus [Porat 2004]
- oligomer (8 * 15000 + 8 * 60000, SDS-PAGE); Pseudomonas aeruginosa [Arfin 1973b]
- oligomer (x * 68300, recombinant His-tagged catalytic subunit, + x * 20400, recombinant His-tagged regulatory subunit, SDS-PAGE); Mycobacterium tuberculosis [Choi 2005]
- tetramer (2 * 9800 + 2 * 59000, SDS-PAGE); Salmonella enterica subsp. enterica serovar Typhimurium [Schloss 1985]
- tetramer (4 * 58000, SDS-PAGE); Klebsiella aerogenes [Huseby 1971]
- tetramer (4 * 65000, SDS-PAGE, both isoforms); Hordeum vulgare [Yoon 2003b]
- tetramer (the enzyme consists of a large catalytic and a small regulatory subunit, two copies of which form the enzyme tetramer); Salmonella enterica subsp. enterica serovar Typhimurium, Pseudomonas aeruginosa, Escherichia coli [Gokhale 2015]
- tetramer (the enzyme consists of a large catalytic and a small regulatory subunit, two copies of which form the enzyme tetramer The catalytic subunit has a molecular weight of 60-70 kD, the regulator of 10-45 kD); Mycobacterium tuberculosis [Gokhale 2015]
- trimer (3 * 50000, SDS-PAGE, enzyme exists simultaneously as monomer, dimer and trimer); Leuconostoc lactis [Carroll 1999]
- trimer (3 * 55000, SDS-PAGE); Leuconostoc mesenteroides [Phalip 1995]
- trimer (3 * 60000, SDS-PAGE); Enterobacter cloacae [Kaushal 2003]
- trimer 3 * 55000, SDS-PAGE; Lactococcus lactis [Kisrieva 2001]

Molecular weight:
- 109000 Da (gel filtration in absence of FAD); Arabidopsis thaliana [Chang 1997a]
- 11000 Da (x * 11000 + x * 60000); Escherichia coli [Eoyang 1988]
- 113000 Da (gel filtration in presence of FAD); Arabidopsis thaliana [Chang 1997a]
- 119000 Da (gel filtration); Escherichia coli [Hill 1997]
- 120000 Da (PAGE); Leuconostoc lactis [Carroll 1999]
- 124000 Da (gel filtration); Brassica napus [Bekkaoui 1993]
- 128000 Da (gel filtration); Triticum aestivum [Southan 1996]
- 128000 Da (main peak, plus smaller peak at 256000 Da for wild-type, the only peak for mutant DELTAW548, gel filtration); Oryza sativa Japonica Group [Fang 2020]
- 130000 Da (sucrose density gradient sedimentation, glycerol density gradient sedimentation); Escherichia coli [Grimminger 1979]
- 132000 Da (glycerol density gradient sedimentation); Brassica napus [Bekkaoui 1993]
- 140000 Da (gel filtration); Salmonella enterica subsp. enterica serovar Typhimurium [Schloss 1985]
- 15000 Da (8 * 15000 + 8 * 60000, SDS-PAGE); Pseudomonas aeruginosa [Arfin 1973b]
- 15000 Da (x * 15000 + x * 57000 + x * 58000, SDS-PAGE); Triticum aestivum [Southan 1996]
- 150000 Da; Serratia marcescens, Saccharomyces cerevisiae, Leuconostoc mesenteroides [Joo 1998, Poulsen 1989, Phalip 1995]
- 150000 gel filtration; Lactococcus lactis [Kisrieva 2001]
- 156000 Da (recombinant catalytic subunit, gel filtration); Thermotoga maritima [Eram 2015]
- 156400 Da (gel filtration); Thermotoga maritima [Eram 2015]
- 156800 Da (gel filtration); Thermotoga maritima [Eram 2015]
- 16200 Da (x * 16200 + x * 67200, SDS-PAGE); Escherichia coli [Hill 1997]
- 172000 Da (gel filtration); Lactococcus lactis [Snoep 1992]
- 17500 Da (x * 17500 + x * 61800, calculation from nucleotide sequence); Escherichia coli [Squires 1983]
- 178000 Da (non-denaturing PAGE); Serratia marcescens [Yang 1993]
- 182000 Da (PAGE); Leuconostoc lactis [Carroll 1999]
- 18700 Da (x * 63300, large subunit IlvB, plus x * 18700, small subunit IlvN, SDS-PAGE and calculated.); Geobacillus stearothermophilus [Porat 2004]
- 190000-210000 Da (another enzyme species with MW of 430000-460000 Da is detected, gel filtration); Hordeum vulgare [Durner 1988]
- 193000 Da (AHAS I, gel filtration); Zea mays [Singh 1988a]
- 20000 Da (x * 20000, SDS-PAGE); Mycobacterium tuberculosis [Choi 2010]
- 200000 Da (calculation from sedimentation and diffusion data); Klebsiella aerogenes [St¸rmer 1969]
- 200000 Da (gel filtration); Enterobacter cloacae [Kaushal 2003]
- 20400 Da (x * 68300, recombinant His-tagged catalytic subunit, + x * 20400, recombinant His-tagged regulatory subunit, SDS-PAGE); Mycobacterium tuberculosis [Choi 2005]
- 204000 Da (gel filtration); Serratia marcescens [Yang 1993]
- 20508 Da (2 * 20508, regulatory subunit, sequence calculation, 2 * 22210, regulatory subunit, SDS-PAGE); Thermotoga maritima [Eram 2015]
- 20508 Da (2 * 65497 + 2 * 20508, calculated from amino acid sequence); Thermotoga maritima [Eram 2015]
- 220000 Da (equilibrium sedimentation); Klebsiella aerogenes [Huseby 1971]
- 22200 Da (1 * 65497, calculated, 1 * 66400, SDS-PAGE, plus 1 * 2058, calculated, 1 * 22200, SDS-PAGE, catalytic and regulatory subunit, respectively); Thermotoga maritima [Eram 2015]
- 22200 Da (2 * 66400 + 2 * 22200, SDS-PAGE); Thermotoga maritima [Eram 2015]
- 22210 Da (2 * 20508, regulatory subunit, sequence calculation, 2 * 22210, regulatory subunit, SDS-PAGE); Thermotoga maritima [Eram 2015]
- 225000-250000 Da (nondenaturing PAGE); Hordeum vulgare [Chong 1997]
- 238000 Da (PAGE, isoform ALS II); Hordeum vulgare [Yoon 2003b]
- 248000 Da (PAGE, isoform ALS I); Hordeum vulgare [Yoon 2003b]
- 250000 Da (gel filtration); Bacillus subtilis [Holtzclaw 1975]
- 256000 Da (minor peak, plus main peak at 124000 Da for wild-type, gel filtration); Oryza sativa Japonica Group [Fang 2020]
- 277000 Da (gel filtration); Leuconostoc lactis [Carroll 1995]
- 300000 Da (above, recombinant holoenzyme, gel filtration); Mycobacterium tuberculosis [Choi 2005]
- 34000 Da (1 * 59000-66000, catalytic subunit + 1 * 34000, regulatory subunit); Saccharomyces cerevisiae [Duggleby 2008]
- 37700 Da (recombinant catalytic subunit, gel filtration); Thermotoga maritima [Eram 2015]
- 430000-460000 Da (another enzyme species with MW of 190000-210000 Da is detected, gel filtration); Hordeum vulgare [Durner 1988]
- 440000 Da (gel filtration); Zea mays [Muhitch 1987]
- 456000 Da (predominant form, an enzyme form of 110000 Da also detected, gel filtration); Neurospora crassa [Glatzer 1972]
- 48000 Da (x * 48000, deduced from gene sequence); Nicotiana plumbaginifolia [Hershey 1999]
- 50000 Da (1 * 59000-66000, catalytic subunit + 1 * 50000, above, regulatory subunit); Nicotiana tabacum, Arabidopsis thaliana, Brassica napus, Helianthus annuus, Gossypium hirsutum [Duggleby 2008]
- 50000 Da (PAGE); Leuconostoc lactis [Carroll 1999]
- 55000 3 * 55000, SDS-PAGE; Lactococcus lactis [Kisrieva 2001]
- 55000 Da (3 * 55000, SDS-PAGE); Leuconostoc mesenteroides [Phalip 1995]
- 55000 Da (AHAS II, gel filtration); Zea mays [Singh 1988a]
- 57000 Da (x * 15000 + x * 57000 + x * 58000, SDS-PAGE); Triticum aestivum [Southan 1996]
- 58000 Da (4 * 58000, SDS-PAGE); Klebsiella aerogenes [Huseby 1971]
- 58000 Da (x * 15000 + x * 57000 + x * 58000, SDS-PAGE); Triticum aestivum [Southan 1996]
- 58000 Da (x * 58000, SDS-PAGE with urea); Hordeum vulgare [Durner 1988]
- 59000 Da (2 * 9800 + 2 * 59000, SDS-PAGE); Salmonella enterica subsp. enterica serovar Typhimurium [Schloss 1985]
- 60000 Da (2 * 60000, SDS-PAGE); Escherichia coli [Grimminger 1979]
- 60000 Da (3 * 60000, SDS-PAGE); Enterobacter cloacae [Kaushal 2003]
- 60000 Da (8 * 15000 + 8 * 60000, SDS-PAGE); Pseudomonas aeruginosa [Arfin 1973b]
- 60000 Da (x * 11000 + x * 60000); Escherichia coli [Eoyang 1988]
- 60000 Da (x * 60000, SDS-PAGE); Klebsiella pneumoniae, Enterococcus faecalis [Guo 2014, Lee 2013b, Lee 2015]
- 60000 Da (x * 60000, recombinant enzyme, SDS-PAGE); Enterococcus faecalis [Lee 2013b]
- 60000 Da (x * 9500 + x * 60000, isoenzyme I, SDS-PAGE); Escherichia coli [Eoyang 1984]
- 600000 Da (equilibrium sedimentation); Pseudomonas aeruginosa [Arfin 1973a]
- 60200 Da (x * 60200, calculated from amino acid sequence); Enterococcus faecalis [Lee 2013b]
- 61000 Da (2 * 61000, SDS-PAGE); Arabidopsis thaliana [Chang 1997a]
- 61800 Da (x * 17500 + x * 61800, calculation from nucleotide sequence); Escherichia coli [Squires 1983]
- 62000 Da (x * 62000, SDS-PAGE); Lactococcus lactis [Snoep 1992]
- 62000 Da (x * 62000, SDS-PAGE, catalytic subunit); Pseudomonas sp. [Lang 2011]
- 63300 Da (x * 63300, large subunit IlvB, plus x * 18700, small subunit IlvN, SDS-PAGE and calculated.); Geobacillus stearothermophilus [Porat 2004]
- 63700 Da (x * 63700, recombinant His-tagged catalytic subunit, SDS-PAGE); Haemophilus influenzae [Choi 2007a]
- 63864 Da (2 * 63864, ion spray MS analysis); Arabidopsis thaliana [Chang 1997a]
- 64000 Da (2 * 64000, SDS-PAGE); Serratia marcescens, Hordeum vulgare [Joo 1998, Chong 1997]
- 65000 Da (2 * 65000 and/or 66000, SDS-PAGE); Brassica napus [Bekkaoui 1993]
- 65000 Da (4 * 65000, SDS-PAGE, both isoforms); Hordeum vulgare [Yoon 2003b]
- 65000 Da (x * 65000, SDS-PAGE); Escherichia coli [Pham 2010]
- 65000 Da (x * 65000, about, SDS-PAGE and MALDI-TOF spectrometry); Synechocystis sp. [Chatterjee 2006]
- 65000 Da (x * 65000, recombinant enzyme, SDS-PAGE); Bacillus anthracis [Choi 2007b]
- 65497 Da (1 * 65497, calculated, 1 * 66400, SDS-PAGE, plus 1 * 2058, calculated, 1 * 22200, SDS-PAGE, catalytic and regulatory subunit, respectively); Thermotoga maritima [Eram 2015]
- 65497 Da (2 * 65497 + 2 * 20508, calculated from amino acid sequence); Thermotoga maritima [Eram 2015]
- 65497 Da (2 * 65497, catalytic subunit, sequence calculation, 2 * 66398, catalytic subunit, SDS-PAGE); Thermotoga maritima [Eram 2015]
- 66398 Da (2 * 65497, catalytic subunit, sequence calculation, 2 * 66398, catalytic subunit, SDS-PAGE); Thermotoga maritima [Eram 2015]
- 66400 Da (1 * 65497, calculated, 1 * 66400, SDS-PAGE, plus 1 * 2058, calculated, 1 * 22200, SDS-PAGE, catalytic and regulatory subunit, respectively); Thermotoga maritima [Eram 2015]
- 66400 Da (2 * 66400 + 2 * 22200, SDS-PAGE); Thermotoga maritima [Eram 2015]
- 67200 Da (x * 16200 + x * 67200, SDS-PAGE); Escherichia coli [Hill 1997]
- 68000 Da (x * 68000, SDS-PAGE); Mycobacterium tuberculosis [Choi 2010, Baig 2013, Baig 2014]
- 68000 Da (x * 68000, about, wild-type and mutant enzyme variants, SDS-PAGE); Mycobacterium tuberculosis [Baig 2013]
- 68300 Da (x * 68300, recombinant His-tagged catalytic subunit, + x * 20400, recombinant His-tagged regulatory subunit, SDS-PAGE); Mycobacterium tuberculosis [Choi 2005]
- 75000 Da (2 * 75000, SDS-PAGE); Saccharomyces cerevisiae [Poulsen 1989]
- 9500 Da (x * 9500 + x * 60000, isoenzyme I, SDS-PAGE); Escherichia coli [Eoyang 1984]
- 9800 Da (2 * 9800 + 2 * 59000, SDS-PAGE); Salmonella enterica subsp. enterica serovar Typhimurium [Schloss 1985]

pH optimum:
- 5.3; Leuconostoc mesenteroides [Phalip 1995]
- 5.5; Serratia marcescens, Leuconostoc lactis [Joo 1998, Carroll 1995]
- 5.8 (acetate buffer); Bacillus subtilis [Holtzclaw 1975]
- 6; Bacillus sp. (in: Bacteria), Claviceps purpurea, Lactococcus lactis, Bacillus subtilis, Enterococcus faecalis [Chin 1973, Maier 1989, Snoep 1992, Sommer 2015, Lee 2015]
- 6-7; Zea mays [Singh 1988b]
- 6-7 (AHAS I); Zea mays [Singh 1988a]
- 6-8 (catalytic subunit); Mycobacterium tuberculosis [Choi 2005]
- 6-8.5 (enzyme from green barley extract); Hordeum vulgare [Durner 1988]
- 6.3-6.6; Schizosaccharomyces pombe [McDonald 1973]
- 6.5; Saccharomyces cerevisiae, Bacillus licheniformis [Poulsen 1989, Huo 2018]
- 6.5 (assay at); Azoarcus sp. [Loschonsky 2014a, Loschonsky 2014b, Loschonsky 2014c]
- 6.5 (enzyme from etiolated preparations); Hordeum vulgare [Durner 1988]
- 6.5-8.5; Arabidopsis thaliana [Chang 1997a]
- 6.8; Enterococcus faecalis [Lee 2013b]
- 6.8 (recombinant enzyme); Enterococcus faecalis [Lee 2013b]
- 7; Hordeum vulgare, Thermotoga maritima, Brassica napus [Chong 1997, Eram 2015, Hu 2015]
- 7 (AHAS II); Zea mays [Singh 1988a]
- 7 (acetolactate-forming activity of the recombinant enzyme, and acetaldehyde-forming activity in a coupled assay with enzyme TtALDH); Thermus thermophilus [Cheng 2016]
- 7 (assay at); Saccharomyces cerevisiae, Brassica rapa subsp. oleifera, Bacillus subtilis, Helianthus annuus, Arabidopsis thaliana, Poa annua, Schoenoplectiella juncoides [Lee 2006, Wang 2007, Wiegeshoff 2007, Ochogavia 2014, Brosnan 2016, Yamato 2013]
- 7 (holoenzyme); Mycobacterium tuberculosis [Choi 2005]
- 7 (isoenzyme I); Salmonella enterica subsp. enterica serovar Typhimurium, Escherichia coli [DeFelice 1982]
- 7 (isoform ALS I); Hordeum vulgare [Yoon 2003b]
- 7 (phosphate buffer); Bacillus subtilis [Holtzclaw 1975]
- 7-7.4 (enzyme form I); Brassica napus [Bekkaoui 1993]
- 7.2-7.4; Cereibacter sphaeroides [Semeraro 1977]
- 7.2-7.6 (enzyme form II); Brassica napus [Bekkaoui 1993]
- 7.3 (assay at); Corynebacterium glutamicum [Elisakova 2005]
- 7.5; Euglena gracilis, Neurospora crassa, Serratia marcescens, Bacillus anthracis [Oda 1982, Glatzer 1972, Yang 1993, Choi 2007b]
- 7.5 (assay at); Mycobacterium tuberculosis, Nicotiana tabacum, Haemophilus influenzae, Escherichia coli, Oryza sativa, Haloferax volcanii [Choi 2006, Karim 2006, Le 2005c, Choi 2007a, Yu 2007, Kawai 2007, Vyazmensky 2000, Baig 2013, Baig 2014]
- 7.5 (enzyme from mutant A122V, W574S, W574L and S653N); Arabidopsis thaliana [Chang 1998]
- 7.5 (isoenzyme I); Escherichia coli [Grimminger 1979]
- 7.5 (isoform ALS I); Hordeum vulgare [Yoon 2003b]
- 7.5 (standard assay at); Nicotiana tabacum [Kim 2005]
- 7.6; Methanococcus aeolicus, Escherichia coli [Xing 1994, Pham 2010]
- 7.6 (assay at); Escherichia coli [Vinogradov 2005]
- 7.6 (holoenzyme); Geobacillus stearothermophilus [Porat 2004]
- 8; Thermus aquaticus [Chin 1973]
- 8 (isoenzyme II); Salmonella enterica subsp. enterica serovar Typhimurium, Escherichia coli [DeFelice 1982]
- 8-8.8; Pseudomonas aeruginosa [Arfin 1973a]
- 8.4 (assay at); Pyrococcus furiosus [Nguyen 2016]
- 8.5 (isoenzyme III); Escherichia coli [Grimminger 1979]
- 9 (isoenzyme III); Salmonella enterica subsp. enterica serovar Typhimurium, Escherichia coli [DeFelice 1982]

References:
[Singh 1988a] Singh, B.K.; Stidham, M.A.; Shaner, D.L. Separation and characterization of two forms of acetohydroxy acid synthase from black mexican sweet corn cells (1988), J. Chromatogr., 444, 251-261.
[Singh 1988b] Singh, B.K.; Stidham, M.A.; Shaner, D.L. Assay of acetohydroxyacid synthase (1988), Anal. Biochem., 171, 173-179.
[Muhitch 1987] Muhitch, M.J.; Shaner, D.L.; Stidham, M.A. Imidazolinones and acetohydroxyacid synthase from higher plants (1987), Plant Physiol., 83, 451-456.
[Schloss 1985] Schloss, J.V.; VanDyk, D.E.; Vasta, J.F.; Kutny, R.M. Purification and properties of Salmonella typhimurium acetolactate synthase isozyme II from Escherichia coli HB101/pDU9 (1985), Biochemistry, 24, 4952-4959.
[Eoyang 1984] Eoyang, L.; Silverman, P.M. Purification and subunit composition of acetohydroxyacid synthase I from Escherichia coli K-12 (1984), J. Bacteriol., 157, 184-189.
[Oda 1982] Oda, Y.; Nakano, Y.; Kitaoka, S. Properties and regulation of valine-sensitive acetolactate synthase from mitochondria of Euglena gracilis (1982), J. Gen. Microbiol., 128, 1211-1216.
[DeFelice 1982] DeFelice, M.; Lago, C.T.; Squires, C.H.; Calvo, J.M. Acetohydroxy acid synthase isoenzymes of Escherichia coli K12 and Salmonella typhimurium (1982), Ann. Microbiol., 133A, 251-256.
[Grimminger 1979] Grimminger, H.; Umbarger, H.E. Acetohydroxy acid synthase I of Escherichia coli: purification and properties (1979), J. Bacteriol., 137, 846-853.
[Semeraro 1977] Semeraro, R.J.; Wixom, R.L. Studies in valine biosynthesis. X. The acetolactate synthase from Rhodopseudomonas spheroides (1977), Microbios, 20, 7-14.
[Holtzclaw 1975] Holtzclaw, W.D.; Chapman, L.F Degradative acetolactate synthase of Bacillus subtilis: purification and properties (1975), J. Bacteriol., 121, 917-922.
[Arfin 1973a] Arfin, S.M.; Koziell, D.A. Acetolactate synthase of Pseudomonas aeruginosa I. Purification and allosteric properties (1973), Biochim. Biophys. Acta, 321, 348-355.
[Arfin 1973b] Arfin, S.M.; Koziell, D.A. Acetolactate synthase of Pseudomonas aeruginosa. II. Evidence for the presence of two nonidentical subunits (1973), Biochim. Biophys. Acta, 321, 356-360.
[Chin 1973] Chin, N.W.; Trela, J.M. Comparison of acetohydroxy-acid synthetases from two extreme thermophilic bacteria (1973), J. Bacteriol., 114, 674-678.
[McDonald 1973] McDonald, R.A.; Satyanarayana, T.; Kaplan, J.G. Biosynthesis of branched-chain amino acids in Schizosaccharomyces pombe: properties of acetohydroxy acid synthetase (1973), J. Bacteriol., 114, 332-340.
[Glatzer 1972] Glatzer, L.; Eakin, E.; Wagner, R.P. Acetohydroxy acid synthetase with a pH optimum of 7.5 from Neurospora crassa mitochondria: characterization and partial purification (1972), J. Bacteriol., 112, 453-464.
[Huseby 1971] Huseby, N.E.; Christensen, T.B.; Olsen, B.R.; St๖rmer, F.C. The pH6 acetolactate-forming enzyme from Aerobacter aerogenes. Subunit structure (1971), Eur. J. Biochem., 20, 209-214.
[St¸rmer 1969] St¸rmer, F.C.; Solberg, Y.; Hovig, T. The pH 6 acetolactate-forming enzyme from Aerobacter aerogenes. Molecular properties (1969), Eur. J. Biochem., 10, 251-260.
[Squires 1983] Squires, C.H.; DeFelice, M.; Devereux, J.; Calvo, J.M. Molecular structure of ilvIH and its evolutionary relationship to ilvG in Escherichia coli K12 (1983), Nucleic Acids Res., 11, 5299-5313.
[Chang 1997a] Chang, A.K.; Duggleby, R.G. Expression, purification and characterization of Arabidopsis thaliana acetohydroxyacid synthase (1997), Biochem. J., 327, 161-169.
[Chang 1998] Chang, A.K.; Duggleby, R.G. Herbicide-resistant forms of Arabidopsis thaliana acetohydroxyacid synthase: characterization of the catalytic properties and sensitivity to inhibitors of four defined mutants (1998), Biochem. J., 333, 765-777.
[Hill 1997] Hill, C.H.; Pang, S.S.; Duggleby, R.G. Purification of Escherichia coli acetohydroxyacid synthase isoenzyme II and reconstitution of active enzyme from its individual pure subunits (1997), Biochem. J., 327, 891-898.
[Bekkaoui 1993] Bekkaoui, F.; Schorr, P.; Crosby, W.L. Acetolactate synthase from Brassica napus: immunological characterization and quarternary structure of the native enzyme (1993), Physiol. Plant., 88, 475-484.
[Southan 1996] Southan, M.D.; Copeland, L. Physical and kinetic properties of acetohydroxyacid synthase from wheat leaves (1996), Physiol. Plant., 98, 824-832.
[Durner 1988] Durner, J.; Böger, P. Acetolactate synthase from barley (Hordeum vulgare L.): purification and partial characterization (1988), Z. Naturforsch. C, 43, 850-856.
[Joo 1998] Joo, H.S.; Kim, S.S. Purification and characterization of the catabolic alpha-acetolactate synthase from Serratia marcescens (1998), J. Biochem. Mol. Biol., 31, 37-43.
[Maier 1989] Maier, W.; Luthra, R.; Gröger, D. Acetohydroxyacid synthase from Claviceps purpurea: partial purification and characterization (1989), J. Basic Microbiol., 29, 483-490.
[Poulsen 1989] Poulsen, C.; Stougaard, P. Purification and properties of Saccharomyces cerevisiae acetolactate synthase from recombinant Escherichia coli (1989), Eur. J. Biochem., 185, 433-439.
[Chong 1997] Chong, C.K.; Chang, S.I.; Choi, J.D. Purification and characterization of acetolactate synthase from barley (1997), J. Biochem. Mol. Biol., 30, 274-279.
[Eoyang 1988] Eoyang, L.; Silverman, P.M. Purification and assays of acetolactate synthase I from Escherichia coli K-12 (1988), Methods Enzymol., 166, 435-445.
[Phalip 1995] Phalip, V.; Schmitt, P.; Divies, C. Purification and characterization of the catabolic alpha-acetolactate synthase from Leuconostoc mesenteroides subsp. cremonis (1995), Curr. Microbiol., 31, 316-321.
[Carroll 1995] Carroll, N.M.; Sheehan, D.; Cogan, T.M. Purification of alpha-acetolactate synthase from Leuconostoc lactis NCW1 (1995), Biochem. Soc. Trans., 23, 366S.
[Xing 1994] Xing, R.; Whitman, W.B. Purification and characterization of the oxygen-sensitive acetohydroxy acid synthase from the archaebacterium Methanococcus aeolicus (1994), J. Bacteriol., 176, 1207-1213.
[Snoep 1992] Snoep, J.L.; Teixeira de Mattos, M.J.; Starrenburg, M.J.C.; Hugenholtz, J. Isolation, characterization, and physiological role of the pyruvate dehydrogenase complex and alpha-acetolactate synthase of Lactococcus lactis subsp. lactis bv. diacetylactis (1992), J. Bacteriol., 174, 4838.-4841.
[Yang 1993] Yang, J.H.; Kim, S.S. Purification and characterization of the valine sensitive acetolactate synthase from Serratia marcescens ATCC 25419 (1993), Biochim. Biophys. Acta, 1157, 178-184.
[Kisrieva 2001] Kisrieva, Y.S.; Serebrennikov, V.M.; Eneiskaya, E.V.; Zagustina, N.A.; Bezborodov, A.M. Isolation, purification, and characterization of acetolactate synthase from a Lactococcus lactis culture (2001), Appl. Biochem. Microbiol., 37, 201-205.
[Carroll 1999] Carroll, N.M.; Ross, R.P.; Kelly, S.M.; Price, N.C.; Sheehan, D.; Cogan, T.M. Characterization of recombinant acetolactate synthase from Leuconostoc lactis NCW1 (1999), Enzyme Microb. Technol., 25, 61-67.
[Yoon 2003b] Yoon, J.M.; Yoon, M.Y.; Kim, Y.T.; Choi, J.D. Characterization of two forms of acetolactate synthase from barley (2003), J. Biochem. Mol. Biol., 36, 456-461.
[Hershey 1999] Hershey, H.P.; Schwartz, L.J.; Gale, J.P.; Abell, L.M. Cloning and functional expression of the small subunit of acetolactate synthase from Nicotiana plumbaginifolia (1999), Plant Mol. Biol., 40, 795-806.
[Kaushal 2003] Kaushal, A.; Pabbi, S.; Sharma, P. Characterization of 2,3-butanediol-forming and valine-sensitive alpha-acetolactate synthase of Enterobacter cloacae (2003), World J. Microbiol. Biotechnol., 19, 487-493.
[Elisakova 2005] Elisakova, V.; Patek, M.; Holatko, J.; Nesvera, J.; Leyval, D.; Goergen, J.L.; Delaunay, S. Feedback-resistant acetohydroxy acid synthase increases valine production in Corynebacterium glutamicum (2005), Appl. Environ. Microbiol., 71, 207-213.
[Vinogradov 2005] Vinogradov, M.; Kaplun, A.; Vyazmensky, M.; Engel, S.; Golbik, R.; Tittmann, K.; Uhlemann, K.; Meshalkina, L.; Barak, Z.; Huebner, G.; Chipman, D.M. Monitoring the acetohydroxy acid synthase reaction and related carboligations by circular dichroism spectroscopy (2005), Anal. Biochem., 342, 126-133.
[Lee 2006] Lee, Y.T.; Duggleby, R.G. Mutations in the regulatory subunit of yeast acetohydroxyacid synthase affect its activation by MgATP (2006), Biochem. J., 395, 331-336.
[Wang 2007] Wang, J.G.; Xiao, Y.J.; Li, Y.H.; Ma, Y.; Li, Z.M. Identification of some novel AHAS inhibitors via molecular docking and virtual screening approach (2007), Bioorg. Med. Chem., 15, 374-380.
[Kim 2005] Kim, J.; Choi, J.; Kim, B.; Yoon, M. Characterization of the catalytic properties of recombinant acetohydroxyacid synthase from tobacco (2005), Bull. Korean Chem. Soc., 26, 260-264.
[Choi 2006] Choi, K.; Noh, K.M.; Choi, J.; Park, J.; Won, H.; Kim, J.; Kim, J.; Yoon, M. Sulfonylurea is a non-competitive inhibitor of acetohydroxyacid synthase from Mycobacterium tuberculosis (2006), Bull. Korean Chem. Soc., 27, 1697-1700.
[Karim 2006] Karim, M.; Shim, M.; Kim, J.; Choi, K.; Kim, J.; Choi, J.; Yoon, M. The catalytic role of the W573 in the mobile loop of recombinant acetohydroxyacid synthase from tobacco (2006), Bull. Korean Chem. Soc., 27, 549-555.
[Choi 2005] Choi, K.J.; Yu, Y.G.; Hahn, H.G.; Choi, J.D.; Yoon, M.Y. Characterization of acetohydroxyacid synthase from Mycobacterium tuberculosis and the identification of its new inhibitor from the screening of a chemical library (2005), FEBS Lett., 579, 4903-4910.
[Le 2005c] Le, D.T.; Yoon, M.Y.; Kim, Y.T.; Choi, J.D. Roles of three well-conserved arginine residues in mediating the catalytic activity of tobacco acetohydroxy acid synthase (2005), J. Biochem., 138, 35-40.
[Kaplun 2006] Kaplun, A.; Vyazmensky, M.; Zherdev, Y.; Belenky, I.; Slutzker, A.; Mendel, S.; Barak, Z.; Chipman, D.M.; Shaanan, B. Structure of the regulatory subunit of acetohydroxyacid synthase isozyme III from Escherichia coli (2006), J. Mol. Biol., 357, 951-963.
[Chatterjee 2006] Chatterjee, A.; Dastidar, K.G.; Maitra, S.; Das-Chatterjee, A.; Dihazi, H.; Eschrich, K.; Majumder, A.L. sll1981, an acetolactate synthase homologue of Synechocystis sp. PCC6803, functions as L-myo-inositol 1-phosphate synthase (2006), Planta, 224, 367-379.
[Choi 2007a] Choi, K.J.; Noh, K.M.; Kim, D.E.; Ha, B.H.; Kim, E.E.; Yoon, M.Y. Identification of the catalytic subunit of acetohydroxyacid synthase in Haemophilus influenzae and its potent inhibitors (2007), Arch. Biochem. Biophys., 466, 24-30.
[Choi 2007b] Choi, K.; Pham, C.N.; Jung, H.; Han, S.; Choi, J.; Kim, J.; Yoon, M. Expression of acetohydroxyacid synthase from Bacillus anthracis and its potent inhibitors (2007), Bull. Korean Chem. Soc., 28, 1109-1113.
[Yu 2007] Yu, Z.; Niu, C.; Ban, S.; Wen, X.; Xi, Z. Study on structure-activity relationship of mutation-dependent herbicide resistance acetohydroxyacid synthase through 3D-QSAR and mutation (2007), Chin. Sci. Bull., 52, 1929-1941.
[Wiegeshoff 2007] Wiegeshoff, F.; Marahiel, M.A. Characterization of a mutation in the acetolactate synthase of Bacillus subtilis that causes a cold-sensitive phenotype (2007), FEMS Microbiol. Lett., 272, 30-34.
[Kawai 2007] Kawai, K.; Kaku, K.; Izawa, N.; Shimizu, T.; Fukuda, A.; Tanaka, Y. A novel mutant acetolactate synthase gene from rice cells, which confers resistance to ALS-inhibiting herbicides (2007), J. Pestic. Sci., 32, 89-98.
[Duggleby 2008] Duggleby, R.G.; McCourt, J.A.; Guddat, L.W. Structure and mechanism of inhibition of plant acetohydroxyacid synthase (2008), Plant Physiol. Biochem., 46, 309-324.
[Pham 2010] Pham, N.C.; Moon, J.Y.; Cho, J.H.; Lee, S.J.; Park, J.S.; Kim, D.E.; Park, Y.; Yoon, M.Y. Characterization of acetohydroxyacid synthase I from Escherichia coli K-12 and identification of its inhibitors (2010), Biosci. Biotechnol. Biochem., 74, 2281-2286.
[Lang 2011] Lang, Z.F.; Shen, J.J.; Cai, S.; Zhang, J.; He, J.; Li, S.P. Expression, characterization, and site-directed mutation of a multiple herbicide-resistant acetohydroxyacid synthase (rAHAS) from Pseudomonas sp. Lm10 (2011), Curr. Microbiol., 63, 145-150.
[Choi 2010] Choi, J.; Gedi, V.; Pham, C.; Ryu, K.; Lee, H.; Kim, G.; Yoon, M. Site-directed mutagenesis of catalytic and regulatory subunits of Mycobacterium tuberculosis acetohydroxyacid synthase (2010), Enzyme Microb. Technol., 46, 304-308.
[Vyazmensky 2000] Vyazmensky, M.; Barak, Z.; Chipman, D.M., Eichler, J. Characterization of acetohydroxy acid synthase activity in the archaeon Haloferax volcanii (2000), Comp. Biochem. Physiol. B Biochem. Mol. Biol., 125, 205-210.
[Loschonsky 2014a] Loschonsky, S.; Wacker, T.; Waltzer, S.; Giovannini, P.P.; McLeish, M.J.; Andrade, S.L.; Mueller, M. Extended reaction scope of thiamine diphosphate dependent cyclohexane-1,2-dione hydrolase: from C-C bond cleavage to C-C bond ligation (2014), Angew. Chem. Int. Ed. Engl., 53, 14402-14406.
[Eram 2015] Eram, M.; Sarafuddin, B.; Gong, F.; Ma, K. Characterization of acetohydroxyacid synthase from the hyperthermophilic bacterium (2015), Biochem. Biophys. Rep., 4, 89-97.
[Guo 2014] Guo, X.W.; Zhang, Y.H.; Cao, C.H.; Shen, T.; Wu, M.Y.; Chen, Y.F.; Zhang, C.Y.; Xiao, D.G. Enhanced production of 2,3-butanediol by overexpressing acetolactate synthase and acetoin reductase in Klebsiella pneumoniae (2014), Biotechnol. Appl. Biochem., 61, 707-715.
[Loschonsky 2014b] Loschonsky, S.; Waltzer, S.; Fraas, S.; Wacker, T.; Andrade, S.L.; Kroneck, P.M.; Mueller, M. Catalytic scope of the thiamine-dependent multifunctional enzyme cyclohexane-1,2-dione hydrolase (2014), ChemBioChem, 15, 389-392.
[Sommer 2015] Sommer, B.; von Moeller, H.; Haack, M.; Qoura, F.; Langner, C.; Bourenkov, G.; Garbe, D.; Loll, B.; Brueck, T. Detailed structure-function correlations of Bacillus subtilis acetolactate synthase (2015), ChemBioChem, 16, 110-118.
[Loschonsky 2014c] Loschonsky, S.; Waltzer, S.; Brecht, V.; Mueller, M. Elucidation of the enantioselective cyclohexane-1,2-dione hydrolase catalyzed formation of (S)-acetoin (2014), ChemCatChem, 6, 969-972.
[Gokhale 2015] Gokhale, K.; Tilak, B. Mechanisms of bacterial acetohydroxyacid synthase (AHAS) and specific inhibitors of Mycobacterium tuberculosis AHAS as potential drug candidates against tuberculosis (2015), Curr. Drug Targets, 16, 689-699.
[Lee 2013b] Lee, S.; Kim, J.; La, I.; Kim, S.; Yoon, M. Characterization of recombinant FAD-independent catabolic acetolactate synthase from Enterococcus faecalis V583 (2013), Enzyme Microb. Technol., 52, 54-59.
[Baig 2013] Baig, I.A.; Gedi, V.; Lee, S.C.; Koh, S.H.; Yoon, M.Y. Role of a highly conserved proline-126 in ThDP binding of Mycobacterium tuberculosis acetohydroxyacid synthase (2013), Enzyme Microb. Technol., 53, 243-249.
[Baig 2014] Baig, I.A.; Moon, J.Y.; Kim, M.S.; Koo, B.S.; Yoon, M.Y. Structural and functional significance of the highly-conserved residues in Mycobacterium tuberculosis acetohydroxyacid synthase (2014), Enzyme Microb. Technol., 58-59, 52-59.
[Lee 2015] Lee, S.C.; Jung, I.P.; Baig, I.A.; Chien, P.N.; La, I.J.; Yoon, M.Y. Mutational analysis of critical residues of FAD-independent catabolic acetolactate synthase from Enterococcus faecalis V583 (2015), Int. J. Biol. Macromol., 72, 104-109.
[Nguyen 2016] Nguyen, D.; Lipscomb, G.; Schut, G.; Vaccaro, B.; Basen, M.; Kelly, R.; Adams, M. Temperature-dependent acetoin production by Pyrococcus furiosus is catalyzed by a biosynthetic acetolactate synthase and its deletion improves ethanol production (2016), Metab. Eng., 34, 71-79.
[Ochogavia 2014] Ochogavia, A.C.; Breccia, G.; Vega, T.; Felitti, S.A.; Picardi, L.A.; Nestares, G. Acetohydroxyacid synthase activity and transcripts profiling reveal tissue-specific regulation of ahas genes in sunflower (2014), Plant Sci., 224, 144-150.
[Brosnan 2016] Brosnan, J.T.; Vargas, J.J.; Breeden, G.K.; Grier, L.; Aponte, R.A.; Tresch, S.; Laforest, M. A new amino acid substitution (Ala-205-Phe) in acetolactate synthase (ALS) confers broad spectrum resistance to ALS-inhibiting herbicides (2016), Planta, 243, 149-159.
[Cheng 2016] Cheng, M.; Yoshiyasu, H.; Okano, K.; Ohtake, H.; Honda, K. Redirection of the reaction specificity of a thermophilic acetolactate synthase toward acetaldehyde formation (2016), PLoS ONE, 11, e0146146.
[Yamato 2013] Yamato, S.; Sada, Y.; Ikeda, H. Characterization of acetolactate synthase from sulfonylurea herbicide-resistant Schoenoplectus juncoides (2013), Weed Biol. Manag., 13, 104-113.
[Porat 2004] Porat, I.; Vinogradov, M.; Vyazmensky, M.; Lu, C.D.; Chipman, D.M.; Abdelal, A.T.; Barak, Z. Cloning and characterization of acetohydroxyacid synthase from Bacillus stearothermophilus (2004), J. Bacteriol., 186, 570-574.
[Hu 2015] Hu, M.; Pu, H.; Long, W.; Gao, J.; Qi, C.; Zhang, J.; Chen, S. Enzymatic characteristics of acetolactate synthase mutant S638N in Brassica napus and its resistance to ALS inhibitor herbicides (2015), Acta Agron. Sin., 41, 1353-1360 .
[Huo 2018] Huo, Y.; Zhan, Y.; Wang, Q.; Li, S.; Yang, S.; Nomura, C.T.; Wang, C.; Chen, S. Acetolactate synthase (AlsS) in Bacillus licheniformis WX-02 enzymatic properties and efficient functions for acetoin/butanediol and L-valine biosynthesis (2018), Bioprocess Biosyst. Eng., 41, 87-96 .
[Lonhienne 2017b] Lonhienne, T.; Garcia, M.; Noble, C.; Harmer, J.; Fraser, J.; Williams, C.; Guddat, L. High resolution crystal structures of the acetohydroxyacid synthase-pyruvate complex provide new insights into its catalytic mechanism (2017), ChemistrySelect, 2, 11981-11988 .
[Garcia 2017a] Garcia, M.D.; Wang, J.G.; Lonhienne, T.; Guddat, L.W. Crystal structure of plant acetohydroxyacid synthase, the target for several commercial herbicides (2017), FEBS J., 284, 2037-2051 .
[Fang 2020] Fang, J.; Wan, C.; Wang, W.; Ma, L.; Wang, X.; Cheng, C.; Zhou, J.; Qiao, Y.; Wang, X. Engineering herbicide-tolerance rice expressing an acetohydroxyacid synthase with a single amino acid deletion (2020), Int. J. Mol. Sci., 21, 1265.